UDP-glucuronate decarboxylase
EC 4.1.1.35
Class: Lyases > Carbon-carbon lyases > Carboxy-lyases
Systematic name: UDP-D-glucuronate carboxy-lyase (UDP-D-xylose-forming)
Also called: uridine-diphosphoglucuronate decarboxylase; UDP-D-glucuronate carboxy-lyase

## Reaction
* UDP-D-glucuronate = UDP-D-xylose + CO2

## Reactions in KEGG
* UDP-glucuronate <=> UDP-D-xylose + CO2 (R01384)

## Substrates
* UDP-D-glucuronate

## Products
* UDP-D-xylose; CO2

## Pathways
* Amino sugar and nucleotide sugar metabolism (map00520)
* Metabolic pathways (map01100)

## Comment
* Requires NAD+.

## Orthologs
* UDP-glucuronate decarboxylase (UXS1, uxs, K08678): human UXS1; Arabidopsis UXS6, UXS4, UXS5, UXS1, AUD1, UXS3

## History
* EC 4.1.1.35 created 1965

## References
* Ankel H and Feingold DS. Biosynthesis of uridine diphosphate D-xylose. 1. Uridine diphosphate glucuronate carboxy-lyase of wheat germ. Biochemistry 4:2468-2475 (1965)
